JI-20A/JI-20Ba transaminase
KEGG ortholog K20596
Symbol: genB1, gacK, gntW
EC: 2.6.1.-

## Reactions catalysed
6'-Oxogentamicin X2 + L-Glutamate <=> Antibiotic JI-20A + 2-Oxoglutarate (R11297)
6'-Oxo-G418 + L-Glutamate <=> Antibiotic JI-20Ba + 2-Oxoglutarate (R11298)

## Pathways
Neomycin, kanamycin and gentamicin biosynthesis (map00524)
Biosynthesis of secondary metabolites (map01110)

## Cross-references
COG: COG0001

## References
Gu Y et al. Biosynthesis of Epimers C2 and C2a in the Gentamicin C Complex. Chembiochem 16:1933-1942 (2015) doi:10.1002/cbic.201500258
